Ligand: Nicotinic acid
Organism: Homo sapiens

Receptors in cell-cell communication lists:
- HCAR1 (Hydroxycarboxylic acid receptor 1): listed by MetaLinksDB; metabolite activation
- HCAR2 (Hydroxycarboxylic acid receptor 2): listed by MetaLinksDB; metabolite activation
- HCAR3 (Hydroxycarboxylic acid receptor 3): listed by MetaLinksDB; metabolite activation